A drug

Properties
Formula: C34H50N4O9S
Exact mass: 690.3299
Mol weight: 690.85

Efficacy
Antibacterial

Interactions
Drug interaction

This drug is Dalfopristin (JAN/USAN/INN).
KEGG drug D00853

Classification
Antimicrobials > Antibacterials > Protein biosynthesis inhibitor > Streptogramin

Comment
Streptogramin
Same as: C08033

Cross-references
CAS: 112362-50-2
PubChem: 7847918
ChEBI: 4309
LigandBox: D00853
J-GLOBAL: J492.987J
